Organism: Escherichia coli K-12 MG1655
Source: RegulonDB 14.5
Location: 4459900-4462660, reverse strand
Promoter sequences: the transcription start is the capital letter

Genes in order:
1. nrdD (b4238): anaerobic ribonucleoside-triphosphate reductase
2. nrdG (b4237): anaerobic ribonucleoside-triphosphate reductase activating protein

Transcription units:
- nrdG, from promoter nrdGp. Weak evidence, PMID 16862137.
- nrdD, nrdG, from promoter nrdDp (sigma70), start -178 from nrdD, sequence caaaaaaagctcaaacatccttgatgcaaagcactatatatagactttaaaatgcgtcccAacccaatatgttgtattaat; activated by FNR; repressed by H-NS, NrdR-Zn2+ATP-dATP. Weak evidence, PMID 8954104, 18683632, 32385082, 23873909.

Operon: nrdDG
